# Arnt (aryl hydrocarbon receptor nuclear translocator)

Organism: Mus musculus
Source: TRRUST v2
Content: regulatory links found by sentence-based text mining and checked by hand

Activated targets (1):
- Cyp1a1 (cytochrome P450, family 1, subfamily a, polypeptide 1): PMID 15313166, 17023418

Repressed targets (1):
- Th (tyrosine hydroxylase): PMID 17457889

Targets, direction not stated (5):
- Atxn3 (ataxin 3): PMID 15233999
- Sim1 (single-minded family bHLH transcription factor 1): PMID 14660629
- E2f2 (E2F transcription factor 2): PMID 20573986
- Cyp1b1 (cytochrome P450, family 1, subfamily b, polypeptide 1): PMID 22442665
- Cyp1a2 (cytochrome P450, family 1, subfamily a, polypeptide 2): PMID 22442665
